chlorendic acid
Homo sapiens, Comparative Toxicogenomics Database, MeSH C035377

Chlorendic acid results in increased expression of mRNA:
- CXCL8, ENPP2, TNF (PMID 22952646)

Chlorendic acid results in increased secretion of protein:
- ENPP2 (PMID 22952646)

Interactions in context:
- chlorendic acid results in increased cleavage of and results in increased activity of PPP3CA protein (PMID 22952646)
